Organism: Mus musculus
Source: UbiBrowser, known E3 ligase substrates

Substrates (1):
- Mdm2 (MDM2 proto-oncogene): PMID 32404984

E3 family: SINGLE_OTHER
E3 ubiquitin ligase: Kat2b (K(lysine) acetyltransferase 2B)
